Reaction: 4-Methyl-4-hydroxypentanal (MNXM166409) + an oxidized ferredoxin [iron-sulfur] cluster (MNXM178) + pregnenolone (MNXM735193) + H2O (WATER) = a reduced ferredoxin [iron-sulfur] cluster (MNXM169) + O2 (MNXM735438) + 25-hydroxycholesterol (MNXM740834)
Not balanced or not checked.

The same reaction in each source database:
- SABIO-RK: O2 + Reduced ferredoxin + Cholest-5-ene-3beta,25-diol = H2O + Oxidized ferredoxin + Pregnenolone + 4-Methyl-4-hydroxypentanal

Names: cholesterol monooxygenase (side-chain-cleaving)
EC numbers: 1.14.15.6 (cholesterol monooxygenase (side-chain-cleaving))
Source identifiers: SABIO-RK 10504
MetaNetX MNXR129779
